MNXR168926: rRNA small subunit pseudouridine methyltransferase Nep1

Reaction: pseudouridine(1248) in human 18S rRNA (MNXM1090337) + S-adenosyl-L-methionine (MNXM1363767) = N(1)-methylpseudouridine(1248) in human 18S rRNA (MNXM1090338) + S-adenosyl-L-homocysteine (MNXM1102167)
Not balanced or not checked.
Compounds:
- pseudouridine(1248) in human 18S rRNA (MNXM1090337; rheaG:11638)
- S-adenosyl-L-methionine (MNXM1363767; chebi:59789), C15H23N6O5S, charge 1, SMILES C[S+](CC[C@H]([NH3+])C(=O)[O-])C[C@H]1O[C@@H](N2C=NC3=C2N=CN=C3N)[C@H](O)[C@@H]1O
- N(1)-methylpseudouridine(1248) in human 18S rRNA (MNXM1090338; rheaG:11639)
- S-adenosyl-L-homocysteine (MNXM1102167; chebi:57856), C14H20N6O5S, charge 0, SMILES NC1=NC=NC2=C1N=CN2[C@@H]1O[C@H](CSCC[C@H]([NH3+])C(=O)[O-])[C@@H](O)[C@H]1O
EC numbers: 2.1.1.260 (rRNA small subunit pseudouridine methyltransferase Nep1)

The same reaction in each source database:
- Rhea 46712: pseudouridine(1248) in human 18S rRNA + S-adenosyl-L-methionine = N(1)-methylpseudouridine(1248) in human 18S rRNA + S-adenosyl-L-homocysteine + H(+)
